Pathway: glycine biosynthesis
Organism: Lactobacillus gasseri (strain ATCC 33323 / DSM 20243 / BCRC 14619 / CIP 102991 / JCM 1131 / KCTC 3163 / NCIMB 11718 / NCTC 13722 / AM63)

Class: Amino-acid biosynthesis

Sub-pathway: glycine from L-serine
Step 1 of 1: Serine hydroxymethyltransferase, gene glyA (LGAS_0256), UniProt Q046F8, EC 2.1.2.1
  (6R)-5,10-methylene-5,6,7,8-tetrahydrofolate + glycine + H2O = (6S)-5,6,7,8-tetrahydrofolate + L-serine [RHEA:15481]
  Cofactors: pyridoxal 5'-phosphate
  Location: Cytoplasm
  Function: Catalyzes the reversible interconversion of serine and glycine with tetrahydrofolate (THF) serving as the one-carbon carrier. This reaction serves as the major source of one-carbon groups required for the biosynthesis of purines, thymidylate, methionine, and other important biomolecules. Also exhibits THF-independent aldolase activity toward beta-hydroxyamino acids, producing glycine and aldehydes, via a retro-aldol mechanism.
  Evidence for the pathway: by sequence model
